Signaling pathways of kallistatin in protection against vascular senescence, oxidative stress, and inflammation in EPCs and endothelial cells
Protective Role of Endogenous Kallistatin in Vascular Injury and Senescence by Inhibiting Oxidative Stress and Inflammation. Julie Chao, et al. Oxid Med Cell Longev. 2018;2018:4138560. PMC6304815, Figure 4

Signaling pathways of kallistatin in protection against vascular senescence, oxidative stress, and inflammation in EPCs and endothelial cells. Kallistatin via its heparin-binding site blocks TNF-α/H2O2-modulated NADPH oxidase activity and ROS formation and thus ICAM-1 and PAI-1/p16INK4a expression. Kallistatin through its active site stimulates Let-7g synthesis, to inhibit miR-34 and stimulate SIRT1-eNOS pathway, thereby elevating NO levels, further leading to reduced ROS levels.

Possible Homo sapiens genes, matched automatically to the figure's text: ICAM1, NOS3, SERPINA4, SIRT1, SERPINE1, TNF
